Pathway: methylglyoxal degradation
Organism: Pseudomonas putida (strain ATCC 47054 / DSM 6125 / CFBP 8728 / NCIMB 11950 / KT2440)

Class: Secondary metabolite metabolism

Sub-pathway: (R)-lactate from methylglyoxal
Step 2 of 2: Hydroxyacylglutathione hydrolase, gene gloB (PP_4144), UniProt Q88FF3, EC 3.1.2.6
  an S-(2-hydroxyacyl)glutathione + H2O = a 2-hydroxy carboxylate + glutathione + H(+) [RHEA:21864]
  Cofactors: Zn(2+)
  Function: Thiolesterase that catalyzes the hydrolysis of S-D-lactoyl-glutathione to form glutathione and D-lactic acid.
  Evidence for the pathway: by sequence model
